MNXR155492: Diacylglycerol acylhydrolase (20:5(5Z,8Z,11Z,14Z,17Z)/18:3(6Z,9Z,12Z))

Reaction: 1,2-Diacyl-sn-glycerol(20:5(5Z,8Z,11Z,14Z,17Z)/18:3(6Z,9Z,12Z)) (MNXM1091572) + H2O (WATER) = 1-acylglycerol (20:5(5Z,8Z,11Z,14Z,17Z)) (MNXM1093336) + (6Z,9Z,12Z)-octadecatrienoate (MNXM3995)
Not balanced or not checked.
Compounds:
- 1,2-Diacyl-sn-glycerol(20:5(5Z,8Z,11Z,14Z,17Z)/18:3(6Z,9Z,12Z)) (MNXM1091572; biggM:12dgr205n3183n6)
- H2O (WATER; mnx:WATER), H2O, charge 0, SMILES [H]O[H]
- 1-acylglycerol (20:5(5Z,8Z,11Z,14Z,17Z)) (MNXM1093336; biggM:mag205n3)
- (6Z,9Z,12Z)-octadecatrienoate (MNXM3995; chebi:32391), C18H29O2, charge -1, SMILES CCCCC/C=C\C/C=C\C/C=C\CCCCC(=O)[O-]

The same reaction in each source database:
- BiGG DAGAH_EPA_GLNA_c (Diacylglycerol acylhydrolase (20:5(5Z,8Z,11Z,14Z,17Z)/18:3(6Z,9Z,12Z))): H+ + Gamma-linolenic acid + 1-acylglycerol (20:5(5Z,8Z,11Z,14Z,17Z)) = H2O H2O + 1,2-Diacyl-sn-glycerol(20:5(5Z,8Z,11Z,14Z,17Z)/18:3(6Z,9Z,12Z))
